1,2-Dimethylhydrazine (part 1 of 4)
Rattus norvegicus, Comparative Toxicogenomics Database, MeSH D019813

1,2-Dimethylhydrazine results in decreased expression of mRNA:
- Aifm1, Akt1, Akt2, Casp4, Casr, Cat, Ccs, Cdh1, Cdkn1b, Ctnnb1, Cyp1a2, Cyp2b1, Cyp2c23, Cyp2d3, Cyp2e1, Cyp2j3, Cyp2j4, Cyp3a18, Dffb, Foxa1, Foxa2, Gpx1, Grb2, Gsta1, Gsta2, Gstm2, Hdac2, Igf1r, Ikbkg, Mapk1, Mapk3, Mapk14, Met, Msh2, Mutyh, Notch2, Nox1, Nox4, Ogg1, Parp1, Raf1, Sdha, Smad2, Smad4, Smc1a, Sod1, Sod2, Sod3, Sp1, Stat5b, Trpv1 (PMID 32387197)
- Afap1l1, Ambp, Aoc3, Bpifb6, Bub1, Cacna1b, Ca3, Ccl19, Cenpa, Ces1c, Ces1d, Cfd, Chrna10, Crlf1, Eid3, Fezf1, Fmo2, Ftcd, Golm2, Gprasp3, H2bc8, Hist1h2an, Knstrn, Mptx1, Mt2, Neto1, Nt5e, Olfm4, Or4f6, Pcsk1, Pcsk9, Pdzrn3, Prr11, Retn, Rpl39l1, S100b, Scd, Smoc2, Sncg, Sult1a1, Svs4, Tcf7l1, Tcrb, Tmem132c, Uncx, Vom1r38 (PMID 27840820)
- Gpx2, Hmox1, Mgst1, Txnrd1, Ugt1a5 (PMID 32028820)
- Bax, Casp3 (PMID 34627785)
- Cdx2, Gucy2c (PMID 24740923)
- Mt1a (PMID 28169244)

1,2-Dimethylhydrazine results in increased expression of mRNA:
- Abcb1b, Abl1, Adam8, Ahnak, Bcl11b, Ccng1, Chmp4bl1, Clu, Cxcl10, Dll4, Dusp3, Elf4, Fbln1, Ffar3, Fosl1, Foxe1, Gdf15, Gpnmb, Gsta3, Hapln3, Helz2, Herc6, Ifit3, Ipo9, Irf7, Isg15, Itga6, Kdm4a, Kpna6, Lcn3, Lpin2, Ly6e, Lzts2, Mapre3, Med15, Mgmt, Mmp12, Mmp7, Msi2, Natd1, Nlrp5, Oas1a, Oas1k, Oasl2, Orai2, Parp14, Phlda1, Phlda3, Pinlyp, Plcd4, Plk2, Pln, Prkaca, Psapl1, Rest, Rhob, Sgk1, Slc12a6, Slc27a3, Sphk1, Sulf2, Taf6l, Triobp, Tubb6, Zfp444 (PMID 27840820)
- Bax, Casp3, Cyba, Fas, Gpx2, Gss, Notch1 (PMID 32387197)
- Hspd1, Irak1, Map4k4, Tlr2, Ube2n (PMID 22242189)
- Il6, Ptger2, Ptgs2, Tnf (PMID 29879413)
- Bcl2 (PMID 34627785)
- Nos2 (PMID 18155637)
- Slc6a4 (PMID 22750881)

1,2-Dimethylhydrazine results in increased expression of protein:
- Ctnnb1, Mki67, Mmp9, Pcna, Vegfa (PMID 29031619)
- Cyp2e1, Nfe2l2, Nos2, Rela (PMID 30720227)
- Bax, Casp3 (PMID 31925992)
- Fgf2, Hspa5 (PMID 29879413)
- Il6, Tnf (PMID 25824412)
- Bcl2 (PMID 15309441)
- Ccnd1 (PMID 29108773)
- Egf (PMID 2788074)
- H2ax (PMID 32387197)
- Il1b (PMID 34627785)
- Ptgs2 (PMID 29999212)
- Tp53 (PMID 18155637)

1,2-Dimethylhydrazine results in decreased expression of protein:
- Bax, Casp3, Casp9 (PMID 29108773)
- Atf4 (PMID 29879413)
- Bcl2 (PMID 31925992)
- Cdx2 (PMID 24740923)

1,2-Dimethylhydrazine results in increased phosphorylation of protein:
- Akt1, Mtor, Rasgrf1 (PMID 34627785)
- Nfkbia, Rela (PMID 29879413)

1,2-Dimethylhydrazine results in decreased activity of protein:
- Cat (PMID 16338953)
- Gsr (PMID 16733082)
- Nqo1 (PMID 19497424)

1,2-Dimethylhydrazine results in increased activity of protein:
- Cyb5a, Cyp2e1, Por (PMID 19497424)

1,2-Dimethylhydrazine results in decreased phosphorylation of protein:
- Eif2ak3, Eif2s1 (PMID 29879413)
- Eif2a (PMID 32028820)

1,2-Dimethylhydrazine results in decreased expression of:
- Cat, Gsr (PMID 22326950)

1,2-Dimethylhydrazine results in increased expression of:
- Ccnd1 (PMID 30720227)

1,2-Dimethylhydrazine results in increased mutagenesis of gene:
- Ctnnb1 (PMID 12628520)

1,2-Dimethylhydrazine results in decreased secretion of protein:
- Il18 (PMID 39788208)

1,2-Dimethylhydrazine results in decreased methylation of exon:
- Tp53 (PMID 8863662)

Interactions in context:
- [APC protein affects the susceptibility to 1,2-Dimethylhydrazine] which results in increased expression of ABCG1 mRNA (PMID 27840820)
- [APC protein affects the susceptibility to 1,2-Dimethylhydrazine] which results in decreased expression of ABCG3L4 mRNA (PMID 27840820)
- [APC protein affects the susceptibility to 1,2-Dimethylhydrazine] which results in decreased expression of ABI3BP mRNA (PMID 27840820)
- [APC protein affects the susceptibility to 1,2-Dimethylhydrazine] which results in decreased expression of ACOT6 mRNA (PMID 27840820)
- [APC protein affects the susceptibility to 1,2-Dimethylhydrazine] which results in increased expression of ACTG2 mRNA (PMID 27840820)
- [APC protein affects the susceptibility to 1,2-Dimethylhydrazine] which results in increased expression of ADAMTS1 mRNA (PMID 27840820)
- [APC protein affects the susceptibility to 1,2-Dimethylhydrazine] which results in decreased expression of ADAMTS8 mRNA (PMID 27840820)
- [APC protein affects the susceptibility to 1,2-Dimethylhydrazine] which results in decreased expression of ADAMTSL4 mRNA (PMID 27840820)
- [APC protein affects the susceptibility to 1,2-Dimethylhydrazine] which results in increased expression of ADARB1 mRNA (PMID 27840820)
- [APC protein affects the susceptibility to 1,2-Dimethylhydrazine] which results in increased expression of ADCY10 mRNA (PMID 27840820)
- [APC protein affects the susceptibility to 1,2-Dimethylhydrazine] which results in decreased expression of ADCY4 mRNA (PMID 27840820)
- [APC protein affects the susceptibility to 1,2-Dimethylhydrazine] which results in increased expression of ADH6A mRNA (PMID 27840820)
- [APC protein affects the susceptibility to 1,2-Dimethylhydrazine] which results in increased expression of AEBP1 mRNA (PMID 27840820)
- [APC protein affects the susceptibility to 1,2-Dimethylhydrazine] which results in decreased expression of AGAP2 mRNA (PMID 27840820)
- [APC protein affects the susceptibility to 1,2-Dimethylhydrazine] which results in decreased expression of AGAP3 mRNA (PMID 27840820)
- [APC protein affects the susceptibility to 1,2-Dimethylhydrazine] which results in increased expression of AGPAT5 mRNA (PMID 27840820)
- [APC protein affects the susceptibility to 1,2-Dimethylhydrazine] which results in decreased expression of AHDC1 mRNA (PMID 27840820)
- piclamilast inhibits the reaction [1,2-Dimethylhydrazine results in increased phosphorylation of AKT1 protein] (PMID 34627785)
- [APC protein affects the susceptibility to 1,2-Dimethylhydrazine] which results in increased expression of ALG10 mRNA (PMID 27840820)
- [APC protein affects the susceptibility to 1,2-Dimethylhydrazine] which results in decreased expression of ANGPT4 mRNA (PMID 27840820)
- [APC protein affects the susceptibility to 1,2-Dimethylhydrazine] which results in increased expression of ANGPTL4 mRNA (PMID 27840820)
- [APC protein affects the susceptibility to 1,2-Dimethylhydrazine] which results in decreased expression of ANO4 mRNA (PMID 27840820)
- [APC protein affects the susceptibility to 1,2-Dimethylhydrazine] which results in increased expression of ANXA3 mRNA (PMID 27840820)
- APC protein affects the reaction [1,2-Dimethylhydrazine results in decreased expression of AOC3 mRNA] (PMID 27840820)
- [APC protein affects the susceptibility to 1,2-Dimethylhydrazine] which results in decreased expression of APBA2 mRNA (PMID 27840820)
- APC protein affects the reaction [1,2-Dimethylhydrazine results in decreased expression of CAR3 mRNA] (PMID 27840820)
- APC protein affects the reaction [1,2-Dimethylhydrazine results in decreased expression of CCL19 mRNA] (PMID 27840820)
- APC protein affects the reaction [1,2-Dimethylhydrazine results in decreased expression of CFD mRNA] (PMID 27840820)
- APC protein affects the reaction [1,2-Dimethylhydrazine results in decreased expression of MPTX1 mRNA] (PMID 27840820)
- APC protein affects the reaction [1,2-Dimethylhydrazine results in decreased expression of RETN mRNA] (PMID 27840820)
- APC protein affects the reaction [1,2-Dimethylhydrazine results in decreased expression of S100B mRNA] (PMID 27840820)
- APC protein affects the reaction [1,2-Dimethylhydrazine results in decreased expression of SCD1 mRNA] (PMID 27840820)
- APC protein affects the reaction [1,2-Dimethylhydrazine results in decreased expression of SNCG mRNA] (PMID 27840820)
- APC protein affects the reaction [1,2-Dimethylhydrazine results in increased expression of IFIT3 mRNA] (PMID 27840820)
- APC protein affects the reaction [1,2-Dimethylhydrazine results in increased expression of IRF7 mRNA] (PMID 27840820)
- APC protein affects the reaction [1,2-Dimethylhydrazine results in increased expression of OAS1A mRNA] (PMID 27840820)
- APC protein affects the reaction [1,2-Dimethylhydrazine results in increased expression of OASL2 mRNA] (PMID 27840820)
- APC protein affects the susceptibility to 1,2-Dimethylhydrazine (PMID 27840820)
- [APC protein affects the susceptibility to 1,2-Dimethylhydrazine] which results in decreased expression of ARHGEF11 mRNA (PMID 27840820)
- [APC protein affects the susceptibility to 1,2-Dimethylhydrazine] which results in decreased expression of ATP13A5 mRNA (PMID 27840820)
- [APC protein affects the susceptibility to 1,2-Dimethylhydrazine] which results in decreased expression of BDNF mRNA (PMID 27840820)
- [APC protein affects the susceptibility to 1,2-Dimethylhydrazine] which results in decreased expression of BMAL2 mRNA (PMID 27840820)
- [APC protein affects the susceptibility to 1,2-Dimethylhydrazine] which results in decreased expression of BTG4 mRNA (PMID 27840820)
- [APC protein affects the susceptibility to 1,2-Dimethylhydrazine] which results in decreased expression of CACNG3 mRNA (PMID 27840820)
- [APC protein affects the susceptibility to 1,2-Dimethylhydrazine] which results in decreased expression of CADM2 mRNA (PMID 27840820)
- [APC protein affects the susceptibility to 1,2-Dimethylhydrazine] which results in decreased expression of CCDC150 mRNA (PMID 27840820)
- [APC protein affects the susceptibility to 1,2-Dimethylhydrazine] which results in decreased expression of CCDC78 mRNA (PMID 27840820)
- [APC protein affects the susceptibility to 1,2-Dimethylhydrazine] which results in decreased expression of CCN1 mRNA (PMID 27840820)
- [APC protein affects the susceptibility to 1,2-Dimethylhydrazine] which results in decreased expression of CD209B mRNA (PMID 27840820)
- [APC protein affects the susceptibility to 1,2-Dimethylhydrazine] which results in decreased expression of CDKN2D mRNA (PMID 27840820)
- [APC protein affects the susceptibility to 1,2-Dimethylhydrazine] which results in decreased expression of CES1E mRNA (PMID 27840820)
- [APC protein affects the susceptibility to 1,2-Dimethylhydrazine] which results in decreased expression of CES2J mRNA (PMID 27840820)
- [APC protein affects the susceptibility to 1,2-Dimethylhydrazine] which results in decreased expression of CIRBP mRNA (PMID 27840820)
- [APC protein affects the susceptibility to 1,2-Dimethylhydrazine] which results in decreased expression of CMKLR2 mRNA (PMID 27840820)
- [APC protein affects the susceptibility to 1,2-Dimethylhydrazine] which results in decreased expression of CNGA1 mRNA (PMID 27840820)
- [APC protein affects the susceptibility to 1,2-Dimethylhydrazine] which results in decreased expression of CNTN4 mRNA (PMID 27840820)
- [APC protein affects the susceptibility to 1,2-Dimethylhydrazine] which results in decreased expression of CRTC3 mRNA (PMID 27840820)
- [APC protein affects the susceptibility to 1,2-Dimethylhydrazine] which results in decreased expression of CTH mRNA (PMID 27840820)
- [APC protein affects the susceptibility to 1,2-Dimethylhydrazine] which results in decreased expression of DAB2 mRNA (PMID 27840820)
- [APC protein affects the susceptibility to 1,2-Dimethylhydrazine] which results in decreased expression of DEDD mRNA (PMID 27840820)
- [APC protein affects the susceptibility to 1,2-Dimethylhydrazine] which results in decreased expression of DEFB26 mRNA (PMID 27840820)
- [APC protein affects the susceptibility to 1,2-Dimethylhydrazine] which results in decreased expression of DHRS7 mRNA (PMID 27840820)
- [APC protein affects the susceptibility to 1,2-Dimethylhydrazine] which results in decreased expression of DHRSX mRNA (PMID 27840820)
- [APC protein affects the susceptibility to 1,2-Dimethylhydrazine] which results in decreased expression of DNAI1 mRNA (PMID 27840820)
- [APC protein affects the susceptibility to 1,2-Dimethylhydrazine] which results in decreased expression of DNMT1 mRNA (PMID 27840820)
- [APC protein affects the susceptibility to 1,2-Dimethylhydrazine] which results in decreased expression of DZIP3 mRNA (PMID 27840820)
- [APC protein affects the susceptibility to 1,2-Dimethylhydrazine] which results in decreased expression of EGFEM1 mRNA (PMID 27840820)
- [APC protein affects the susceptibility to 1,2-Dimethylhydrazine] which results in decreased expression of EGF mRNA (PMID 27840820)
- [APC protein affects the susceptibility to 1,2-Dimethylhydrazine] which results in decreased expression of EPHA7 mRNA (PMID 27840820)
- [APC protein affects the susceptibility to 1,2-Dimethylhydrazine] which results in decreased expression of EPM2A mRNA (PMID 27840820)
- [APC protein affects the susceptibility to 1,2-Dimethylhydrazine] which results in decreased expression of F11 mRNA (PMID 27840820)
- [APC protein affects the susceptibility to 1,2-Dimethylhydrazine] which results in decreased expression of FCER1A mRNA (PMID 27840820)
- [APC protein affects the susceptibility to 1,2-Dimethylhydrazine] which results in decreased expression of FGF11 mRNA (PMID 27840820)
- [APC protein affects the susceptibility to 1,2-Dimethylhydrazine] which results in decreased expression of FGFBP1 mRNA (PMID 27840820)
- [APC protein affects the susceptibility to 1,2-Dimethylhydrazine] which results in decreased expression of FRMD6 mRNA (PMID 27840820)
- [APC protein affects the susceptibility to 1,2-Dimethylhydrazine] which results in decreased expression of G6PC1 mRNA (PMID 27840820)
- [APC protein affects the susceptibility to 1,2-Dimethylhydrazine] which results in decreased expression of GCG mRNA (PMID 27840820)
- [APC protein affects the susceptibility to 1,2-Dimethylhydrazine] which results in decreased expression of GJB1 mRNA (PMID 27840820)
- [APC protein affects the susceptibility to 1,2-Dimethylhydrazine] which results in decreased expression of GLP2R mRNA (PMID 27840820)
- [APC protein affects the susceptibility to 1,2-Dimethylhydrazine] which results in decreased expression of GPR171 mRNA (PMID 27840820)
- [APC protein affects the susceptibility to 1,2-Dimethylhydrazine] which results in decreased expression of GRID2 mRNA (PMID 27840820)
- [APC protein affects the susceptibility to 1,2-Dimethylhydrazine] which results in decreased expression of GSTT4 mRNA (PMID 27840820)
- [APC protein affects the susceptibility to 1,2-Dimethylhydrazine] which results in decreased expression of HMGB1 mRNA (PMID 27840820)
- [APC protein affects the susceptibility to 1,2-Dimethylhydrazine] which results in decreased expression of HOXC5 mRNA (PMID 27840820)
- [APC protein affects the susceptibility to 1,2-Dimethylhydrazine] which results in decreased expression of HS3ST5 mRNA (PMID 27840820)
- [APC protein affects the susceptibility to 1,2-Dimethylhydrazine] which results in decreased expression of HSD3B7 mRNA (PMID 27840820)
- [APC protein affects the susceptibility to 1,2-Dimethylhydrazine] which results in decreased expression of HTR1B mRNA (PMID 27840820)
- [APC protein affects the susceptibility to 1,2-Dimethylhydrazine] which results in decreased expression of IER5 mRNA (PMID 27840820)
- [APC protein affects the susceptibility to 1,2-Dimethylhydrazine] which results in decreased expression of IGSF11 mRNA (PMID 27840820)
- [APC protein affects the susceptibility to 1,2-Dimethylhydrazine] which results in decreased expression of IHH mRNA (PMID 27840820)
- [APC protein affects the susceptibility to 1,2-Dimethylhydrazine] which results in decreased expression of INMT mRNA (PMID 27840820)
- [APC protein affects the susceptibility to 1,2-Dimethylhydrazine] which results in decreased expression of IQUB mRNA (PMID 27840820)
- [APC protein affects the susceptibility to 1,2-Dimethylhydrazine] which results in decreased expression of KBTBD4 mRNA (PMID 27840820)
- [APC protein affects the susceptibility to 1,2-Dimethylhydrazine] which results in decreased expression of KCNS1 mRNA (PMID 27840820)
- [APC protein affects the susceptibility to 1,2-Dimethylhydrazine] which results in decreased expression of KERA mRNA (PMID 27840820)
- [APC protein affects the susceptibility to 1,2-Dimethylhydrazine] which results in decreased expression of KIF26B mRNA (PMID 27840820)
- [APC protein affects the susceptibility to 1,2-Dimethylhydrazine] which results in decreased expression of KSR2 mRNA (PMID 27840820)
- [APC protein affects the susceptibility to 1,2-Dimethylhydrazine] which results in decreased expression of LAIR1 mRNA (PMID 27840820)
- [APC protein affects the susceptibility to 1,2-Dimethylhydrazine] which results in decreased expression of LEF1 mRNA (PMID 27840820)
- [APC protein affects the susceptibility to 1,2-Dimethylhydrazine] which results in decreased expression of LMOD3 mRNA (PMID 27840820)
- [APC protein affects the susceptibility to 1,2-Dimethylhydrazine] which results in decreased expression of LTB4R mRNA (PMID 27840820)
- [APC protein affects the susceptibility to 1,2-Dimethylhydrazine] which results in decreased expression of LY49I7 mRNA (PMID 27840820)
- [APC protein affects the susceptibility to 1,2-Dimethylhydrazine] which results in decreased expression of MAGEH1 mRNA (PMID 27840820)
- [APC protein affects the susceptibility to 1,2-Dimethylhydrazine] which results in decreased expression of MAP1A mRNA (PMID 27840820)
- [APC protein affects the susceptibility to 1,2-Dimethylhydrazine] which results in decreased expression of MARCKS mRNA (PMID 27840820)
- [APC protein affects the susceptibility to 1,2-Dimethylhydrazine] which results in decreased expression of MC5R mRNA (PMID 27840820)
- [APC protein affects the susceptibility to 1,2-Dimethylhydrazine] which results in decreased expression of MCF2L mRNA (PMID 27840820)
- [APC protein affects the susceptibility to 1,2-Dimethylhydrazine] which results in decreased expression of MGARP mRNA (PMID 27840820)
- [APC protein affects the susceptibility to 1,2-Dimethylhydrazine] which results in decreased expression of MMP28 mRNA (PMID 27840820)
- [APC protein affects the susceptibility to 1,2-Dimethylhydrazine] which results in decreased expression of MPP4 mRNA (PMID 27840820)
- [APC protein affects the susceptibility to 1,2-Dimethylhydrazine] which results in decreased expression of MYBL1 mRNA (PMID 27840820)
- [APC protein affects the susceptibility to 1,2-Dimethylhydrazine] which results in decreased expression of MYH6 mRNA (PMID 27840820)
- [APC protein affects the susceptibility to 1,2-Dimethylhydrazine] which results in decreased expression of NAGS mRNA (PMID 27840820)
- [APC protein affects the susceptibility to 1,2-Dimethylhydrazine] which results in decreased expression of NANOG mRNA (PMID 27840820)
- [APC protein affects the susceptibility to 1,2-Dimethylhydrazine] which results in decreased expression of NGEF mRNA (PMID 27840820)
- [APC protein affects the susceptibility to 1,2-Dimethylhydrazine] which results in decreased expression of NOS1 mRNA (PMID 27840820)
- [APC protein affects the susceptibility to 1,2-Dimethylhydrazine] which results in decreased expression of NR2F1 mRNA (PMID 27840820)
- [APC protein affects the susceptibility to 1,2-Dimethylhydrazine] which results in decreased expression of OLFML2B mRNA (PMID 27840820)
- [APC protein affects the susceptibility to 1,2-Dimethylhydrazine] which results in decreased expression of OLR1198 mRNA (PMID 27840820)
- [APC protein affects the susceptibility to 1,2-Dimethylhydrazine] which results in decreased expression of OMD mRNA (PMID 27840820)
- [APC protein affects the susceptibility to 1,2-Dimethylhydrazine] which results in decreased expression of OPRL1 mRNA (PMID 27840820)
- [APC protein affects the susceptibility to 1,2-Dimethylhydrazine] which results in decreased expression of OR10D5 mRNA (PMID 27840820)
- [APC protein affects the susceptibility to 1,2-Dimethylhydrazine] which results in decreased expression of OR10G3C mRNA (PMID 27840820)
- [APC protein affects the susceptibility to 1,2-Dimethylhydrazine] which results in decreased expression of OR10J3B mRNA (PMID 27840820)
- [APC protein affects the susceptibility to 1,2-Dimethylhydrazine] which results in decreased expression of OR13D1 mRNA (PMID 27840820)
- [APC protein affects the susceptibility to 1,2-Dimethylhydrazine] which results in decreased expression of OR1E23 mRNA (PMID 27840820)
- [APC protein affects the susceptibility to 1,2-Dimethylhydrazine] which results in decreased expression of OR1I2 mRNA (PMID 27840820)
- [APC protein affects the susceptibility to 1,2-Dimethylhydrazine] which results in decreased expression of OR1J16 mRNA (PMID 27840820)
- [APC protein affects the susceptibility to 1,2-Dimethylhydrazine] which results in decreased expression of OR1J20 mRNA (PMID 27840820)
- [APC protein affects the susceptibility to 1,2-Dimethylhydrazine] which results in decreased expression of OR1J4 mRNA (PMID 27840820)
- [APC protein affects the susceptibility to 1,2-Dimethylhydrazine] which results in decreased expression of OR2AK6B mRNA (PMID 27840820)
- [APC protein affects the susceptibility to 1,2-Dimethylhydrazine] which results in decreased expression of OR2T47E mRNA (PMID 27840820)
- [APC protein affects the susceptibility to 1,2-Dimethylhydrazine] which results in decreased expression of OR2T48B mRNA (PMID 27840820)
- [APC protein affects the susceptibility to 1,2-Dimethylhydrazine] which results in decreased expression of OR4A66C mRNA (PMID 27840820)
- [APC protein affects the susceptibility to 1,2-Dimethylhydrazine] which results in decreased expression of OR4C10B mRNA (PMID 27840820)
- [APC protein affects the susceptibility to 1,2-Dimethylhydrazine] which results in decreased expression of OR4C35 mRNA (PMID 27840820)
- [APC protein affects the susceptibility to 1,2-Dimethylhydrazine] which results in decreased expression of OR4F56 mRNA (PMID 27840820)
- [APC protein affects the susceptibility to 1,2-Dimethylhydrazine] which results in decreased expression of OR4K77 mRNA (PMID 27840820)
- [APC protein affects the susceptibility to 1,2-Dimethylhydrazine] which results in decreased expression of OR51K7 mRNA (PMID 27840820)
- [APC protein affects the susceptibility to 1,2-Dimethylhydrazine] which results in decreased expression of OR52E19 mRNA (PMID 27840820)
- [APC protein affects the susceptibility to 1,2-Dimethylhydrazine] which results in decreased expression of OR5AF1 mRNA (PMID 27840820)
- [APC protein affects the susceptibility to 1,2-Dimethylhydrazine] which results in decreased expression of OR5K17 mRNA (PMID 27840820)
- [APC protein affects the susceptibility to 1,2-Dimethylhydrazine] which results in decreased expression of OR5P60D mRNA (PMID 27840820)
- [APC protein affects the susceptibility to 1,2-Dimethylhydrazine] which results in decreased expression of OR6B1 mRNA (PMID 27840820)
- [APC protein affects the susceptibility to 1,2-Dimethylhydrazine] which results in decreased expression of OR6C69 mRNA (PMID 27840820)
- [APC protein affects the susceptibility to 1,2-Dimethylhydrazine] which results in decreased expression of OR6D12 mRNA (PMID 27840820)
- [APC protein affects the susceptibility to 1,2-Dimethylhydrazine] which results in decreased expression of OR6K14 mRNA (PMID 27840820)
- [APC protein affects the susceptibility to 1,2-Dimethylhydrazine] which results in decreased expression of OR6Z7 mRNA (PMID 27840820)
- [APC protein affects the susceptibility to 1,2-Dimethylhydrazine] which results in decreased expression of OR7A38D mRNA (PMID 27840820)
- [APC protein affects the susceptibility to 1,2-Dimethylhydrazine] which results in decreased expression of OR7C19 mRNA (PMID 27840820)
